setd7 (ZFIN:ZDB-GENE-040718-156)
Organism: Danio rerio
Type: Gene Ontology causal activity model

Annotated activities:
- setd7 acts causally upstream of or within heart morphogenesis [PMID 25997738]